Pathway figure: Model for the role of GAT1/TRX-m3 in the regulation of PD transport in Arabidopsis meristems (based on Schurmann and Buchanan, 2008)
Paper: Redox homeostasis regulates plasmodesmal communication in Arabidopsis meristems. Yoselin Benitez-Alfonso, et al. Plant Signal Behav. 2009 Jul;4(7):655-659. PMC2710567, F2

Caption: Model for the role of GAT1/TRX-m3 in the regulation of PD transport in Arabidopsis meristems (based on Schurmann and Buchanan, 2008). Metabolites are transported through the phloem from source to sink tissues and are unloaded symplasmically into companion cells from the sieve elements. Sucrose, the main form in which photoassimilates are transported, is cleaved to UDP-glucose (UDP-Glc), which is thereafter metabolized to glucose 6-phosphate (Glc-6P). TRX reduction is induced by Glc-6P via NADPH-FNR-FTR pathway. Reduced TRX regulates the activity of target proteins (Pox: oxidized protein, Pred: reduced protein) involved in metabolic processes or in ROS detoxification (RED: reductants). The reduction of ROS (generated during metabolism) also takes place in other organelles such as mitochondria and peroxisomes (MIT/PER), which, together with the plastids, maintain cell redox homeostasis. Loss of TRX-m3, or oxidative stress, alters this redox equilibrium and affects metabolic balance, which induces a “defense” response that diverts UDP-Glc to the synthesis of callose by callose synthases (CALS). Alternatively, ROS or other signaling molecules produced in the plastid might modulate the activity of proteins, the synthesis of starting metabolites or the expression of genes that participate in callose metabolism. Callose deposition constricts the PD channel and blocks the unloading of essential molecules into the cell, which adversely affects meristem development.
